Pathway figure: Mycosis Fungoides and Sézary Syndrome: An Integrative Review of the Pathophysiology, Molecular Drivers, and Targeted Therapy
Paper: Mycosis Fungoides and Sézary Syndrome: An Integrative Review of the Pathophysiology, Molecular Drivers, and Targeted Therapy. Nuria García-Díaz, et al. Cancers (Basel). 2021 Apr;13(8):1931. PMC8074086, F1
Possible Homo sapiens genes, matched automatically to the figure's text: PLCG1, CCR4, CCR7, CCL19, CCL21, CARD11, FOXP3, RHOA, GATA3, STAT1, JAK1, STAT3, STAT4, STAT6, STAT5B, JAK3

Caption: Malignant network of signaling mechanisms driving MF/SS. Malignant T-cell signaling pathways frequently deregulated in MF/SS cases that can drive the pathogenesis and progression of the disease and its potential targeted inhibitors. TCR/PLCγ1–NFAT/AP-1: upon stimulation with the antigen (a), TCR activates PLCγ1, which catalyzes the formation of IP3 and DAG. IP3 promotes Ca2+ release, which activates calmodulin (CaM), which, in turn, activates calcineurin (CaN). CaN dephosphorylates and activates the transcription factor NFAT, which can associate with the transcription factor complex AP-1 to induce gene expression. DAG activates PKCs (including PKCθ), which, in turn, induces the activation of MAPKs (and the AP-1 complex) and NF-κB signaling pathways. CCR4/CCR7-MAPKs/NF-κB: CCL17/22 and CCL19/21 activate CCR4 and CCR7, respectively, which can trigger the activation of downstream effectors such as MAPK–ERK, mediating gene transcription via AP-1 and NF-κB, and RhoA, which regulates cytoskeletal dynamics. TNFR–NF-κB: NF-κB can also be activated downstream of membrane receptors such as TNFR. IL-R/JAK–STAT: JAK–STAT signaling pathway can be activated downstream of transmembrane receptors such as interleukin receptors. JAK kinases are constitutively associated with the intracellular tails of the receptor. Upon activation of the receptor, JAKs are tyrosine-phosphorylated, making them catalytically active and capable of recruiting members of the STAT family and phosphorylating them at tyrosine residues. Upon phosphorylation, STATs form dimers that translocate to the nucleus, where they act as transcription factors for inducing gene expression. All of these pathways converge in inducing the expression of genes involved in the pathophysiology of malignant T-cells, such as IL-2, IL-4, L-17, FOXP3, GATA3, and CCR4. Created with BioRender.com (accessed on 18 November 2020).
